Curated chemical-gene interactions, Comparative Toxicogenomics Database
Organism: Rattus norvegicus

Effects on cell and tissue processes:
- the compound inhibits the reaction [[Asbestos, Crocidolite affects nitric oxide metabolic process] which results in increased abundance of Nitrates], in Pulmonary Alveoli, Macrophages, Cells, Cultured (PMID 9586808)
- the compound inhibits the reaction [[Asbestos, Crocidolite affects nitric oxide metabolic process] which results in increased abundance of Nitrites], in Pulmonary Alveoli, Macrophages, Cells, Cultured (PMID 9586808)
- the compound inhibits the reaction [[Bleomycin affects nitric oxide metabolic process] which results in increased abundance of Nitrates], in Pulmonary Alveoli, Macrophages, Cells, Cultured (PMID 9586808)
- the compound inhibits the reaction [[Bleomycin affects nitric oxide metabolic process] which results in increased abundance of Nitrites], in Pulmonary Alveoli, Macrophages, Cells, Cultured (PMID 9586808)

Compound: omega-N-Methylarginine (MeSH D019323)
